beta-Pinene (cpd03748) in ModelSEED biochemistry

formula C10H16, charge 0, mass 136.0; SMILES C=C1CC[C@H]2C[C@@H]1C2(C)C; InChIKey WTARULDDTDQWMU-IUCAKERBSA-N

Synonyms: (-)-(1S,5S)-beta-pinene; (-)-beta-Pinene; (-)-beta-pinene; (-)-nopinene; (-)-pin-2(10)-ene; (1S,5S)-6,6-Dimethyl-2-methylenebicyclo[3.1.1]heptane; (1S,5S)-6,6-dimethyl-2-methylidenebicyclo[3.1.1]heptane; (1S,5S)-beta-pinene

KEGG C06307; MetaCyc CPD-4891; ChEBI 28359

Formed in:
- Geranyldiphosphate => PPi + beta-Pinene (rxn04019, EC 4.2.3.120)
- (E)-geranyl phosphate => PPi + beta-Pinene (rxn39099)